Role of Gut-Lymph Factors in the Induction of Burn-Induced and Trauma-Shock-Induced Acute Heart Failure.
Role of Gut-Lymph Factors in the Induction of Burn-Induced and Trauma-Shock-Induced Acute Heart Failure. Marlon A. Lee, et al. Int J Clin Exp Med. 2008;1(2):171-180. PMC2596321, Figure 1

Schematic illustration of the inflammatory myocardial contractile depressant model, with the general pathway illustrated on the left and specifics of these pathways on the right Although the pathway is illustrated as a linear system to aid in clarity, the in vivo responses are more complex with many of the effector factors, such as TNF, IL-1 or nitric oxide, being able to serve as inducing factors as well. In this way certain inflammatory products can initiate a positive feed-back loop and thereby amplify the inflammatory response.

Possible Homo sapiens genes, matched automatically to the figure's text: MAPK9, IRF6, MAPK10, MAPK3, MAPK8, MAPK13, MAPK11, TLR4, MAPK12, TNF, MAPK14, MAPK1, IL1A, NFKB1, IL1B, IL6
